A biochemical reaction

[Equation]
Carbamoyl phosphate + 3-Hydroxymethyl ceph-3-em-4-carboxylate <=> Orthophosphate + 3-Carbamoyloxymethylcephem

[Compounds]
Orthophosphate (C00009, H3PO4)
Carbamoyl phosphate (C00169, CH4NO5P)
3-Carbamoyloxymethylcephem (C03674, C10H9N3O6SR2)
3-Hydroxymethyl ceph-3-em-4-carboxylate (C04448, C9H8N2O5SR2)

[Substrate-product pairs]
3-Carbamoyloxymethylcephem / 3-Hydroxymethyl ceph-3-em-4-carboxylate (RC00041)

The reaction described above: carbamoyl-phosphate:3-hydroxymethylceph-3-em-4-carboxylate carbamoyltransferase
KEGG reaction R04281

[Enzymes]
3-hydroxymethylcephem carbamoyltransferase (EC 2.1.3.7)
